Formaldehyde degradation in Hyphomicrobium methylovorum

Class: One-carbon metabolism

Sub-pathway: formate from formaldehyde (H(4)MPT route)
Step 3 of 5: Methenyltetrahydromethanopterin cyclohydrolase, gene mch, UniProt Q9RPW6, EC 3.5.4.27
  5,10-methenyl-5,6,7,8-tetrahydromethanopterin + H2O = N(5)-formyl-5,6,7,8-tetrahydromethanopterin + H(+) [RHEA:19053]
  Location: Cytoplasm
  Function: Catalyzes the hydrolysis of methenyl-H(4)MPT(+) to 5-formyl-H(4)MPT.
